L-arginine biosynthesis in Shigella flexneri serotype 5b (strain 8401)

Class: Amino-acid biosynthesis

Regulator: Arginine repressor, gene argR (SFV_3264), UniProt Q0T051
  Location: Cytoplasm
  Function: Regulates arginine biosynthesis genes.

Sub-pathway: L-ornithine from N(2)-acetyl-L-ornithine (linear)
Step 1 of 1: Acetylornithine deacetylase, gene argE (SFV_4026), UniProt Q0SY37, EC 3.5.1.16
  N(2)-acetyl-L-ornithine + H2O = L-ornithine + acetate [RHEA:15941]
  Cofactors: Zn(2+), Co(2+), glutathione
  Location: Cytoplasm
  Function: Catalyzes the hydrolysis of the amide bond of N(2)-acetylated L-amino acids. Cleaves the acetyl group from N-acetyl-L-ornithine to form L-ornithine, an intermediate in L-arginine biosynthesis pathway, and a branchpoint in the synthesis of polyamines.
  Evidence for the pathway: by sequence model

Sub-pathway: L-arginine from L-ornithine and carbamoyl phosphate
Step 1 of 3: Ornithine carbamoyltransferase, gene argI (SFV_4239), UniProt Q0SXJ4, EC 2.1.3.3
  carbamoyl phosphate + L-ornithine = L-citrulline + phosphate + H(+) [RHEA:19513]
  Location: Cytoplasm
  Function: Reversibly catalyzes the transfer of the carbamoyl group from carbamoyl phosphate (CP) to the N(epsilon) atom of ornithine (ORN) to produce L-citrulline.
  Evidence for the pathway: by sequence model
Step 2 of 3: Argininosuccinate synthase, gene argG (SFV_3202), UniProt Q0T0B0, EC 6.3.4.5
  L-citrulline + L-aspartate + ATP = 2-(N(omega)-L-arginino)succinate + AMP + diphosphate + H(+) [RHEA:10932]
  Location: Cytoplasm
  Evidence for the pathway: by sequence model
Step 3 of 3: Argininosuccinate lyase, gene argH (SFV_4029), UniProt Q0SY34, EC 4.3.2.1
  2-(N(omega)-L-arginino)succinate = fumarate + L-arginine [RHEA:24020]
  Location: Cytoplasm
  Evidence for the pathway: by sequence model

Sub-pathway: N(2)-acetyl-L-ornithine from L-glutamate
Step 2 of 4: Acetylglutamate kinase, gene argB (SFV_4028), UniProt Q0SY35, EC 2.7.2.8
  N-acetyl-L-glutamate + ATP = N-acetyl-L-glutamyl 5-phosphate + ADP [RHEA:14629]
  Location: Cytoplasm
  Function: Catalyzes the ATP-dependent phosphorylation of N-acetyl-L-glutamate.
  Evidence for the pathway: by sequence model
